MNXR169168: reaction in the MetaNetX namespace

Reaction: a neolactoside IV(2)-alpha-Fuc-nLc4Cer(d18:1(4E)) + H2O = alpha-L-fucose + a neolactoside nLc4Cer(d18:1(4E))
Not balanced or not checked.
Compounds:
- a neolactoside IV(2)-alpha-Fuc-nLc4Cer(d18:1(4E)) (MNXM1104482; chebi:28691), C51H89N2O27*, charge 0, SMILES [*]C(=O)N[C@@H](CO[C@@H]1O[C@H](CO)[C@@H](O[C@@H]2O[C@H](CO)[C@H](O)[C@H](O[C@@H]3O[C@H](CO)[C@@H](O[C@@H]4O[C@H](CO)[C@H](O)[C@H](O)[C@H]4O[C@@H]4O[C@@H](C)[C@@H](O)[C@@H](O)[C@@H]4O)[C@H](O)[C@H]3NC(C)=O)[C@H]2O)[C@H](O)[C@H]1O)[C@H](O)/C=C/CCCCCCCCCCCCC
- H2O (WATER; mnx:WATER), H2O, charge 0, SMILES [H]O[H]
- alpha-L-fucose (MNXM1364298; chebi:42548), C6H12O5, charge 0, SMILES C[C@@H]1O[C@@H](O)[C@@H](O)[C@H](O)[C@@H]1O
- a neolactoside nLc4Cer(d18:1(4E)) (MNXM729627; chebi:17006), C45H79N2O23*, charge 0, SMILES [*]C(=O)N[C@@H](CO[C@@H]1O[C@H](CO)[C@@H](O[C@@H]2O[C@H](CO)[C@H](O)[C@H](O[C@@H]3O[C@H](CO)[C@@H](O[C@@H]4O[C@H](CO)[C@H](O)[C@H](O)[C@H]4O)[C@H](O)[C@H]3NC(C)=O)[C@H]2O)[C@H](O)[C@H]1O)[C@H](O)/C=C/CCCCCCCCCCCCC

The same reaction in each source database:
- Rhea 48224: a neolactoside IV(2)-alpha-Fuc-nLc4Cer(d18:1(4E)) + H2O = a neolactoside nLc4Cer(d18:1(4E)) + L-fucose
